# Molibresib (USAN)
KEGG drug D11326

Properties:
* Formula: C22H22ClN5O2
* Exact mass: 423.1462
* Mol weight: 423.89

Efficacy:
* Antineoplastic

Targets:
* BRD4

Classification:
* Target-based classification of drugs > Protein kinases > Serine/threonine kinases > Other > BRD4

Comment:
* Chemical structure group: DG02993

Cross-references:
* CAS: 1260907-17-2
* PubChem: 384585304
* ChEBI: 95082
* PDB-CCD: EAM[PDBj]
